Triacylglycerols (cpd28278) in ModelSEED biochemistry

formula C6H5O6R3, charge 0; SMILES *C(=O)OCC(COC(*)=O)OC(*)=O

Synonyms: a triacyl-sn-glycerol

MetaCyc Triacylglycerols

Formed in:
- 1,2-Diacyl-sn-glycerol + Phospholipids <=> Lysophospholipids + Triacylglycerols (rxn17462, EC 2.3.1.158)
- 1,2-Diacyl-sn-glycerol + ACYL-COA <=> CoA + Triacylglycerols (rxn19468, EC 2.3.1.20)
- 2 1,2-Diacyl-sn-glycerol <=> CPD-409 + Triacylglycerols (rxn22841, EC 2.3.1.-)
- 1,2-Diacyl-sn-glycerol + Lecithin <=> 2-Lysophosphatidylcholines + Triacylglycerols (rxn23718, EC 2.3.1.158)
Consumed in:
- 3-Beta-Hydroxysterols + Triacylglycerols <=> 1,2-Diacyl-sn-glycerol + 3-Beta-Hydroxysterol-Esters (rxn17482, EC 2.3.1.77)
- H2O + Triacylglycerols <=> 1,2-Diacyl-sn-glycerol + Carboxylates (rxn20047, EC 3.1.1.34)
- H2O + Triacylglycerols <=> H+ + Carboxylates + Diacylglycerides (rxn24526, EC 3.1.1.3, 3.1.1.79)
- H2O + Triacylglycerols <=> 1,2-Diacyl-sn-glycerol + Fatty-Acids (rxn48233)
- H2O + Triacylglycerols <=> H+ + Diacylglycerides + Fatty-Acids (rxn58558)